ACAT1 (Homo sapiens): relations recorded in KEGG
These relations were computed from reaction records, so a cited paper may support only one of the underlying steps.

ACAT1 catalyses a step that follows the step catalysed by ACAA1 [PMID 5725512, 6766863, 11330072, 17371050]; ACOT12 [PMID 5725512]; ACOT4 [PMID 5725512, 16940157, 17371050]; AWAT2 [PMID 5725512, 17371050]; CHAT [PMID 5725512, 17371050]; DLAT [PMID 2198287, 3174635, 5725512, 9045657, 16049940, 17371050 and 2 more]; ELOVL6 [PMID 5725512, 11567032, 17371050]; GCAT [PMID 676035, 2263504, 3536927, 5725512, 10712613, 17371050 and 2 more]; GNPAT [PMID 5725512, 9536089, 17371050]; GNPNAT1 [PMID 5725512, 17371050]; LPCAT3 [PMID 5725512, 17371050]; LPGAT1; MBOAT1 [PMID 5725512, 17371050]; MBOAT7 [PMID 5725512, 17371050]; SOAT1 [PMID 5725512, 8407899, 8584017, 9020103, 9857049, 15850387 and 1 more]; TAFAZZIN.
ACAT1 catalyses a step that precedes the step catalysed by AACS [PMID 17371050]; AASDHPPT; ACAA1 [PMID 676035, 3597357, 4062874, 5725512, 6766863, 10502673 and 2 more]; ACOT12 [PMID 5725512, 17371050]; AWAT2; CHAT [PMID 5725512, 17371050]; DLAT [PMID 2198287, 3174635, 5725512, 9045657, 16049940, 17371050 and 2 more]; ELOVL6; GCAT [PMID 676035, 3536927, 5725512, 10712613, 17371050, 20167786 and 1 more]; GNPNAT1 [PMID 5725512, 17371050]; SOAT1.